Possible Homo sapiens genes, matched automatically to the figure's text: TLR3, TLR4, TRADD, FADD, CYLD, STAT3, MLKL, IRF1, IRF9, IRF3, IRF7

Caption: Schematic overview of necroptotic pathway. Necroptosis is triggered by various stimuli, including engagement of death receptors and Toll-like receptors, IFNs and intracellular protein DAI in response to viruses. Diverse upstream signals converge on mediator RIP3, and consequently activate the executor MLKL. Especially, an autocrine loop via de novo-transcribed IFNs/IFNAR1 signaling is believed to play a crucial role in sustaining the activation of necroptosis. Physiological regulators or pharmacological inhibitors can regulate necroptotic pathway at different molecular levels. Necrosulfonamide only acts on human MLKL
Paper: Necroptosis in acute kidney injury: a shedding light. S Wang, et al. Cell Death Dis. 2016 Mar;7(3):e2125. PMC4823938, F1
Pathway figure: Schematic overview of necroptotic pathway
